Caption: ERF and bHLH TFs in nicotine biosynthesis. ERF and bHLH TFs binding to GCC and G-box, respectively in the promoter regions of nicotine biosynthetic genes, black curved arrow indicates activation of ERF TFs by bHLH TFs through unknown factors. Yellow arrows indicate nicotine pathway
Paper: Interplay of transcription factors orchestrating the biosynthesis of plant alkaloids. Rucha C. Godbole, et al. 3 Biotech. 2022 Oct;12(10):250. PMC9424429, F2
Pathway figure: Interplay of transcription factors orchestrating the biosynthesis of plant alkaloids
